fatty acid biosynthesis initiation (type I) (MetaCyc pathway; reactions matched in BKMS-react)

- acetyl-CoA carboxylase (EC 6.4.1.2) [Homo sapiens ACACA, ACACB; Mus musculus Acaca, Acacb; Saccharomyces cerevisiae S288C ACC1, HFA1; Arabidopsis thaliana ACC1, ACC2]; propionyl-CoA carboxylase (EC 6.4.1.3) [Homo sapiens PCCA, PCCB; Mus musculus Pcca, Pccb; Bacillus subtilis subsp. subtilis str. 168 yqjD]; methylcrotonoyl-CoA carboxylase (EC 6.4.1.4) [Homo sapiens MCCC1, MCCC2; Mus musculus Mccc1, Mccc2; Arabidopsis thaliana MCCA, MCCB]: ATP + acetyl-CoA + hydrogencarbonate = ADP + phosphate + malonyl-CoA
   note: two-step reaction (see R04385 + R04386); natural substrates
   ids: KEGG R00742; MetaCyc ACETYL-COA-CARBOXYLTRANSFER-RXN; SABIO-RK 542; BRENDA BR6444
- fatty-acid synthase system (EC 2.3.1.85) [Homo sapiens FASN; Mus musculus Fasn]; fatty-acyl-CoA synthase system (EC 2.3.1.86) [Saccharomyces cerevisiae S288C FAS1, FAS2]: holo-[acyl carrier protein] domain within a fatty acid synthase + acetyl-CoA = acetyl-[acp domain within a fatty acid synthase] + coenzyme A
   note: natural substrates, generic, protein
   ids: MetaCyc RXN66-610
- fatty-acid synthase system (EC 2.3.1.85) [Homo sapiens FASN; Mus musculus Fasn]; fatty-acyl-CoA synthase system (EC 2.3.1.86) [Saccharomyces cerevisiae S288C FAS1, FAS2]: malonyl-CoA + acetyl-[acp domain within a fatty acid synthase] + H+ = acetoacetyl-[acp domain within a fatty acid synthase] + coenzyme A + CO2
   note: natural substrates, protein
   ids: MetaCyc RXN66-613
Gene names in square brackets are Swiss-Prot proteins with that EC number.